MAFB: innate immunity interactions
Curated in InnateDB. Organism: Homo sapiens.

Complex of 3 interactors (physical association; MAFB as inhibitor). coimmunoprecipitation, epithelial cell, embryonic kidney cell line, PMID 20581830
IFNB1 interacts with MAFB (transcriptional regulation; IFNB1 dna). chromatin immunoprecipitation assay, epithelial cell, cervical cancer cell line, PMID 20581830
IRF3 interacts with MAFB (physical association). anti bait coimmunoprecipitation, epithelial cell, cervical cancer cell line, PMID 20581830; anti tag coimmunoprecipitation, epithelial cell, embryonic kidney cell line, PMID 20581830; affinity chromatography technology, PMID 20581830
IRF7 interacts with MAFB (physical association). anti tag coimmunoprecipitation, epithelial cell, embryonic kidney cell line, PMID 20581830; affinity chromatography technology, PMID 20581830
MAFB interacts with CEBPD (physical association; MAFB dna). chromatin immunoprecipitation assay, keratinocyte, breast, PMID 21072181
MAFB interacts with IKBKE (physical association). anti tag coimmunoprecipitation, epithelial cell, embryonic kidney cell line, PMID 20581830; affinity chromatography technology, PMID 20581830